Labile iron (Fe2+) plays a central role in oxidative lipid damage due to its high reactivity
Iron Metabolism and Ferroptosis: Druggable Targets to Delay the Progression of Lupus Nephritis. Leena Al-Hraki, et al. Am J Physiol Renal Physiol. 2026 Jan 01;330(1). PMC12795308, F1

Labile iron (Fe2+) plays a central role in oxidative lipid damage due to its high reactivity. In non-enzymatic lipid peroxidation, Fe2+ reacts with the hydrogen peroxide (H2O2) to generate hydroxyl radicals (•OH) via the Fenton reaction. The highly reactive hydroxyl radical abstracts hydrogen atoms from phospholipids (PL-H), generating the short-lived phospholipid radicals (PL•). The PL• react rapidly with oxygen present in their immediate proximity to produce the phospholipid peroxyl radicals (PL-OO•). The PLOO• extracts hydrogen from nearby polyunsaturated fatty acids (PUFAs), leading to the formation of toxic lipid hydroperoxides (PL-OOH) and propagating lipid peroxidation. In the enzymatic pathway, phospholipids such as phosphatidylethanolamines (PEs) are oxidized by 15-lipoxygenases (15-LOX) to form peroxyl radicals (PL-OO•). Iron catalyzes the conversion of PL-OO• to toxic phospholipid hydroperoxides (PL-OOH) leading to ferroptosis. Abbreviation: PE; Phosphatidylethanolamines; PL-H; phospholipid; PL-O·; phospholipid alkoxyl radical; PL-OO·; phospholipid peroxyl radical; PL-OOH; phospholipid hydroperoxide

Candidate Mus musculus genes, from OCR of the figure and alias matching: pl, Lox, oh
